CSTA (cystatin A (stefin A))
Signalling relations curated in SPIKE. Organism: Homo sapiens.

- Interacts with: CTSH (IP) [PMID 16189514]; CTSL (IP) [PMID 16189514]; CTSB (IP) [PMID 16189514]; PTN (IP) [PMID 16169070, 16713569]